Organism: Escherichia coli K-12 MG1655
General function: transcription, DNA-templated
Specific function: Transcriptional activator of the csg genes required for production of the curli (AgF).

Gene Ontology
Function: DNA binding; sequence-specific DNA binding transcription factor activity; transcription, DNA-templated

Protein: HTH-type transcriptional regulator MlrA (mlrA, b2127, UniProt P33358)